estradiol 17 beta-cypionate
Papio sp., Comparative Toxicogenomics Database, MeSH C007630

Estradiol 17 beta-cypionate results in increased activity of protein:
- CYP27A1 (PMID 8696951)

Estradiol 17 beta-cypionate results in increased expression of mRNA:
- CYP27A1 (PMID 8696951)

Interactions in context:
- [estradiol 17 beta-cypionate co-treated with Progesterone] results in increased activity of CYP27A1 protein (PMID 8696951)
- [estradiol 17 beta-cypionate co-treated with Progesterone] results in increased expression of CYP27A1 mRNA (PMID 8696951)
